Regulation mechanism of PD-L1 in cellMultiple transcription factors directly modulate PD-L1 expression through distinct mechanisms
Complex regulatory network of programmed death-ligand 1 in cancer: Cancer immunomodulation from molecular mechanisms to clinical applications. Yifei Zhang, et al. iScience. 2025 Jun 20;28(6). PMC12152662, F1

Regulation mechanism of PD-L1 in cellMultiple transcription factors directly modulate PD-L1 expression through distinct mechanisms. The hypoxia-inducible factors HIF-1α and HIF-2α bind to hypoxia response elements (HREs) within the PD-L1 promoter, driving its transcriptional activation under hypoxic conditions. STAT3 directly enhances PD-L1 transcription. NF-κB—activated by oncogenic mutations and inflammatory signaling pathways

Text mining of the figure suggests these Homo sapiens genes: EGF, HGF, EGFR, IFNG, STAT1, MIR570, MTOR, BRAF, PTEN, STAT3, IRF1, MYC, HIF1A, BRD4
